SynGO synapse annotation of IQSEC2
Organism: Homo sapiens
Type: Gene Ontology causal activity model
Rationale: IQ-ArfGEF/BRAG1/IQSEC2 is a guanine nucleotide exchange factor present in postsynaptic densities of glutamatergic synapses. Overexpression of wildtype BRAG1 in CA1 pyramidal cells in rat hippocampal organotypic slice cultures causes an increase in AMPA receptor mediated responses (Fig.1c, d). Overexpression of a dominant-negative mutant BRAG1-E849K, which lacks Arf-GEF enzymatic activity, still causes an increase in AMPA receptor mediated responses (Fig. 1b), indicating that the enhancement in AMPA receptor responses is unrelated to the enzymatic activity of BRAG1, but rather depends on its C-terminal interactions with PSD-95 (Fig.2). Knock-down (KD) of BRAG1 using different siRNA constructs causes a reduction in AMPA receptor mediated responses (Fig.7a-e) that can be rescued by expression of wildtype BRAG1 (Fig.7f). BRAG1 overexpression increases surface expression levels of GluA2 (Fig. 6), but overexpression or KD of BRAG1 has no effect on LTP generation at the CA3-CA1 SC synapse (Fig.9). However, KD of BRAG1 affects LTD indicating that removal of AMPA receptors is affected in the absence of BRAG1 and this effect depends on the enzymatic Arf-GEF activity of BRAG1 (Fig.10). In summary, these data indicate that BRAG1 modulates the expression levels of AMPA receptors at postsynapses.. Experimental description: FLAG-tagged human wild-type BRAG1 (BRAG1) and BRAG1-E849K in the pCAGGS vector were generated as described previously. 3/7/2017 Pim Combination of rat neurons + shRNA are used with rescues of human overexpressed protein. I annotated against human sequence because no reviewed sequence for IQSEC2 exists in Uniprot for rat species.

Annotated activities:
1. activity of IQSEC2 [RNAi, cell-based assay, confocal microscopy, over expression analysis, patch-clamp recording: PMID 27009485]
   part of: modulation of chemical synaptic transmission (occurs in Schaffer collateral - CA1 synapse) [PMID 27009485]

Gene products: IQSEC2